Schematic representation of the putative retrograde signalling pathway from the chromoplast to the nucleus for crocetin accumulation and chromoplast development
Intron retention and rhythmic diel pattern regulation of carotenoid cleavage dioxygenase 2 during crocetin biosynthesis in saffron. Oussama Ahrazem, et al. Plant Mol Biol. 2016;91:355-374. PMC4884571, F7

Schematic representation of the putative retrograde signalling pathway from the chromoplast to the nucleus for crocetin accumulation and chromoplast development. Different kinds of apocarotenoids are produced by CCDs in the chromoplast of saffron stigma in a developmental-dependent way. Many of these apocarotenoids could diffuse through the chromoplast membranes into the cytosol and act directly as signals for gene expression modulation or could be further modified by CCD1. The resulting apocarotenoids may act as the inducers of gene expression modulation of carotenogenic genes, CsCCD2 and other gene targets related to chromoplast biogenesis and homeostasis during flower development in saffron
